an 11beta-hydroxysteroid + NAD(+) = an 11-oxosteroid + NADH + H(+)
Rhea reaction RHEA:53116

Left side:
- an 11beta-hydroxysteroid [11β-hydroxy steroid]: CHEBI:35346; formula C19H31OR, charge 0; SMILES *C1CCC2C3CCC4CCCCC4(C)C3[C@@H](O)CC12C
- NAD(+) [NAD(1−)]: CHEBI:57540; formula C21H26N7O14P2, charge -1; SMILES NC(=O)c1ccc[n+]([C@@H]2O[C@H](COP(=O)([O-])OP(=O)([O-])OC[C@H]3O[C@@H](n4cnc5c(N)ncnc54)[C@H](O)[C@@H]3O)[C@@H](O)[C@H]2O)c1
Right side:
- an 11-oxosteroid [11-oxo steroid]: CHEBI:47787; formula C19H29OR, charge 0; SMILES *C1CCC2C3CCC4CCCCC4(C)C3C(=O)CC12C
- NADH [NADH(2−)]: CHEBI:57945; formula C21H27N7O14P2, charge -2; SMILES NC(=O)C1=CN([C@@H]2O[C@H](COP(=O)([O-])OP(=O)([O-])OC[C@H]3O[C@@H](n4cnc5c(N)ncnc54)[C@H](O)[C@@H]3O)[C@@H](O)[C@H]2O)C=CC1
- H(+) [hydron]: CHEBI:15378; formula H, charge 1; SMILES [H+]
Reaction SMILES (left to right): *C1CCC2C3CCC4CCCCC4(C)C3[C@@H](O)CC12C.NC(=O)C1=CC=C[N+]([C@@H]2O[C@H](COP(=O)([O-])OP(=O)([O-])OC[C@H]3O[C@@H](N4C=NC5=C4N=CN=C5N)[C@H](O)[C@@H]3O)[C@@H](O)[C@H]2O)=C1>>*C1CCC2C3CCC4CCCCC4(C)C3C(=O)CC12C.NC(=O)C1=CN([C@@H]2O[C@H](COP(=O)([O-])OP(=O)([O-])OC[C@H]3O[C@@H](N4C=NC5=C4N=CN=C5N)[C@H](O)[C@@H]3O)[C@@H](O)[C@H]2O)C=CC1.[H+]
Status: approved, chemically balanced.
Gene Ontology function: GO:0070523 11-beta-hydroxysteroid dehydrogenase (NAD+) activity
General form of 5 reaction(s):
- corticosterone + NAD(+) = 11-dehydrocorticosterone + NADH + H(+) (RHEA:42204)
- cortisol + NAD(+) = cortisone + NADH + H(+) (RHEA:50208)
- 11beta,17beta-dihydroxyandrost-4-ene-3-one + NAD(+) = 17beta-hydroxyandrost-4-ene-3,11-dione + NADH + H(+) (RHEA:69368)
- 11beta-hydroxyandrost-4-ene-3,17-dione + NAD(+) = androst-4-ene-3,11,17-trione + NADH + H(+) (RHEA:69408)
- 11beta-hydroxyprogesterone + NAD(+) = 11-oxoprogesterone + NADH + H(+) (RHEA:84083)

Enzymes curated in Swiss-Prot (8 proteins, 8 organisms):
- Bos taurus (Bovine): HSD11B2, 11-beta-hydroxysteroid dehydrogenase type 2 (O77667; physiological direction left-to-right; experimental; PMID:10822012, PMID:17470521, PMID:26519454)
- Danio rerio (Zebrafish) (Brachydanio rerio): hsd11b2, 11-beta-hydroxysteroid dehydrogenase type 2 (F1QLP1; physiological direction left-to-right; experimental; PMID:22796344, PMID:23042946, PMID:27927697, PMID:33387577)
- Homo sapiens (Human): HSD11B2, 11-beta-hydroxysteroid dehydrogenase type 2 (P80365; physiological direction left-to-right; experimental; PMID:10497248, PMID:12788846, PMID:17314322, PMID:22796344, PMID:23685396, PMID:27927697, PMID:30902677, PMID:33387577, PMID:7859916, PMID:8538347)
- Mus musculus (Mouse): Hsd11b2, 11-beta-hydroxysteroid dehydrogenase type 2 (P51661; physiological direction left-to-right; experimental; PMID:22796344, PMID:30902677, PMID:31600723)
- Oryctolagus cuniculus (Rabbit): HSD11B2, 11-beta-hydroxysteroid dehydrogenase type 2 (P51976; physiological direction left-to-right; experimental; PMID:7750480)
- Ovis aries (Sheep): HSD11B2, 11-beta-hydroxysteroid dehydrogenase type 2 (P50168; physiological direction left-to-right; experimental; PMID:7929304)
- Rattus norvegicus (Rat): Hsd11b2, 11-beta-hydroxysteroid dehydrogenase type 2 (P50233; physiological direction left-to-right; experimental; PMID:7649078)
- Sesamum indicum (Oriental sesame) (Sesamum orientale): SOP2, 11-beta-hydroxysteroid dehydrogenase A (Q93W57; experimental; PMID:11950969, PMID:15331088)

Literature: PMID:17314322, PMID:7859916, PMID:12788846
